Pathway figure: Numerous arrestin functions play a role in apoptosis and cell survival
Paper: Arrestins in Apoptosis. Seunghyi Kook, et al. Handb Exp Pharmacol. ;219:309-339. PMC4516163, F1
Possible Homo sapiens genes, matched automatically to the figure's text: BAD, MDM2, FOS, BAX
Possible Mus musculus genes, matched automatically to the figure's text: Bad, Mdm2, Fos, Bax

Caption: Numerous arrestin functions play a role in apoptosis and cell survival. The activation of the death receptor TNFR1 by TNFα results in the assembly of the multi-protein complex I that activates the NFκB pathway along with JNK and p38 pathways. The NFκB signaling is antiapoptotic, mostly via transcriptional activation of FLIP that inhibits caspase-8 activation. Activation of JNK and p38 promotes apoptosis via transcriptional as well as posttranscriptional mechanisms (see text). Signaling complex II formed following internalization and reshuffling of signaling proteins directly activates caspase-8 that cleaves and activates effector caspase-3, caspase-6, and caspase-7 initiating apoptosis. Apoptotic pathway induced via death receptor is known as the extrinsic pathway. Caspase-8 also cleaves BID, generating tBID that translocates to the mitochondria inducing BAX-BAK oligomerization and cytochrome C release. Cytochrome C organizes apoptosome, activating caspase-9, which then activates massive amounts of caspase-3. Apoptosis can also be initiated by a variety of stress stimuli that engage the mitochondria-based apoptotic pathway termed the intrinsic pathway. Specifically, genotoxic drugs and other stimuli causing DNA damage initiate the intrinsic pathway via transcription factor p53 that upregulates pro-apoptotic genes BAX, PUMA, and NOXA. Arrestins have been shown to promote activation of MAP kinases by scaffolding (Chapters 12–14). GPCR-dependent activation of ERK1/2 by both nonvisual arrestins has been shown to provide protection against apoptosis induced by various agents in many cell types. Arrestin-3, but not arrestin-2, is able to activate neuron-specific JNK3 isoform. Although JNK3 has been shown to play an important role in neuronal apoptosis, the evidence of the role of arrestin-3-dependent JNK3 activation in neuronal death is so far lacking. Both arrestin isoforms interact with IκBα, an inhibitory protein that binds NFκB and holds it in the cytosol, preventing NFκB-dependent antiapoptotic transcription. Arrestins have been demonstrated to regulate the activity of the pro-survival Akt pathway. Arrestin-3 is able to reduce the Akt activity via scaffolding Akt together with PP2A that dephosphorylates Akt in response to D2 dopamine receptor stimulation. Arrestins have been shown to stabilize Mdm2 and promote its activation, as well as affect p53 degradation and level (see text for details). Arrestin-2 also interacts with p53 in the nucleus, acting as important adaptor for Mdm2 required for Mdm2-dependent p53 degradation. Interestingly, caspase-8 that cleaves BID also cleaves arrestin-2 at the C-terminus generating Arr2-(1-380) fragment. Arr2-(1-380) translocates to the mitochondria, directly binds tBID, and greatly enhances its ability to induce cytochrome C release from mitochondria, thereby promoting apoptosis. Black arrows indicate direct or indirect posttranslational activation; black bar—inhibitory modification; white arrows—transcriptional upregulation; dotted line—translocation. Abbreviations: TNFR1 TNFα receptor 1, RIPK1 receptor-interacting serine/threonine-protein kinase 1, FADD Fas-associated death domain protein, TRADD TNF receptor-associated death domain (TRADD), TRAF TNF receptor-associated factor, FLIP FLICE-like inhibitory protein (a.k.a. CFLAR, CASP8, and FADD-like apoptosis regulator), DD death domain, DED death effector domain, RTK receptor tyrosine kinase, GPCR G protein-coupled receptor
